Roles for the Ubiquitin-Proteasome Pathway in Protein Quality Control and Signaling in the Retina: Implications in the Pathogenesis of Age-Related Macular Degeneration
Roles for the Ubiquitin-Proteasome Pathway in Protein Quality Control and Signaling in the Retina: Implications in the Pathogenesis of Age-Related Macular Degeneration. Fu Shang, et al. Mol Aspects Med. ;33(4):446-466. PMC3417153, F4

Oxidative stress may reduce UPP activity in RPE. Impairment of the UPP in RPE decreases NF-κB and STAT transcription activity by stabilization of I-κB and SOCS, respectively. Impairment of the UPP enhances HIF activity by stabilization of HIFα. Impairment of the UPP also activates p38 and JNK MAP kinases via indirect mechanisms. Changes in activities of these signaling pathways will alter the expression of many genes, such as MCP-1, complement factor H, IL-8 and VEGF. The altered expression of these genes may trigger the development of AMD-related phenotypes, such as local inflammation, activation of the complement system, accumulation of drusen and choroidal neovascularization.

Candidate Homo sapiens genes, from OCR of the figure and alias matching: STAT1, CISH, RPE, MAPK12, MAPK11, PGF, STAT5A, VEGFD, MAPK14, VEGFC, VEGFB, MAPK13, CXCL8, MAPK8, MAPK10, VEGFA, MAPK9, STAT3, HIF3A, STAT6, EPAS1, HIF1A, STAT5B, STAT4, STAT2
